# Ubiquitin E3 ligase (CUL3, KLHL24, RBX1)

Organism: Homo sapiens
Source: CORUM
Cell line: HEK 293T cells
Purification: anti tag coimmunoprecipitation
Reference: PMID 27798626

Subunits (3):
- CUL3 (cullin 3): Cullin-3
- RBX1 (ring-box 1): E3 ubiquitin-protein ligase RBX1
- KLHL24 (kelch like family member 24): Kelch-like protein 24

Functions: cullin-RING ubiquitin ligase complex; proteasome-mediated ubiquitin-dependent protein catabolic process
Disease: Defects in keratin 14 causes skin fragility, epitomized by epidermolysis bullosa (EB), a life-threatening disorder. Stabilizing mutations of Ubiquitin E3 ligase (CUL3, KLHL24, RBX1) causes loss of keratin 14 and human skin fragility.
